Pathway figure: Signalling pathways in cardiac hypertrophy
Paper: Cellular and molecular pathobiology of heart failure with preserved ejection fraction. Sumita Mishra, et al. Nat Rev Cardiol. ;18(6):400-423. PMC8574228, F1
Candidate Homo sapiens genes, from OCR of the figure and alias matching: PLN, TRPC1, TRPC6, TRPC3, IRS1, CA1, SIRT3, AR, CAV1, RHO, GCA, RGS2, RGS4, CNP, PDE9A, EIF4E, PDK1, MTOR

Caption: Ventricular hypertrophy in heart failure with preserved ejection fraction, particularly in association with hypertension and neurohormonal stress, can involve many pathways identified in other hypertrophic syndromes. The figure shows the major pathways in cardiomyocytes that are thought to stimulate pathological muscle growth of the heart. The hormones angiotensin II (AngII), endothelin 1 (ET-1) and catecholamines bind to their cognate receptors, which are coupled to heterotrimeric G proteins to activate downstream signalling, such as the phospholipase C (PLC)–protein kinase C (PKC) axis. Activated PKC inhibits the insulin receptor substrate 1 (IRS1)–RACα serine/threonine-protein kinase (AKT)–forkhead box protein (FOXO) signalling pathway. β1-Adrenergic receptor (AR) stimulated protein kinase A (PKA) raises cytosolic Ca2+ levels by phosphorylation of Ca2+-handling proteins. Transient receptor potential channel 1 (TRPC1), TRPC3 and TRPC6 have been linked to pathological hypertrophy through elevated NFAT signalling. TRPC1 and TRPC6 are also mechanosensitive. Integrin transmembrane receptors also transduce intracellular hypertrophic signalling by activating downstream effectors such as Rho. Transforming growth factor-β (TGFβ) signalling and receptors transmitting signals through Gq-protein-coupled receptors promote activation of Rho-associated protein kinase (ROCK), extracellular-signal-regulated kinase (ERK) and p38 mitogen-activated protein kinase (MAPK), which contributes to pathological cardiac hypertrophy and fibrosis. Growth factor-mediated stimulation of mechanistic target of rapamycin (mTOR) signalling is linked to induction of protein synthesis and inhibition of autophagy. Hypertrophy is also associated with depressed cGMP–protein kinase G (PKG) signalling (both nitric oxide (NO)-mediated and natriuretic-peptide-mediated) and increased phosphodiesterase type 5A (PDE5A) and PDE9A expression. Many of these kinases can affect sarcomeric proteins, altering myofilament Ca2+ sensitivity and passive stiffness. Cytokines augment cardiac hypertrophy through their receptors (such as the IL-6 receptor). 4EBP1, eukaryotic translation initiation factor 4E-binding protein 1; AC, adenylyl cyclase; ANP, atrial natriuretic peptide; AT1R, angiotensin II receptor type 1; ATF2, cAMP-dependent transcription factor ATF2; BNP, B-type natriuretic peptide; CAMKII, Ca2+/calmodulin-dependent protein kinase II; CAV1, caveolin 1; CBP, CREB-binding protein; CNP, C-type natriuretic peptide; cTnI, cardiac troponin I; DAG, diacylglycerol; eIF4E, eukaryotic translation initiation factor 4E; ER, oestrogen receptor; FOS, proto-oncogene c-Fos; GATA4, transcription factor GATA4; HDAC, histone deacetylase; IP3, inositol trisphosphate; JAK, Janus kinase; JNK, JUN N-terminal kinase; JUN, proto-oncogene c-Jun; KATP, ATP-dependent K+ channel; LTCC, L-type Ca2+ channel; MAPKKK, mitogen-activated protein kinase kinase kinase; MEF2, myocyte enhancer factor 2; MEK, MAPK/ERK kinase; MLCK, myosin light chain kinase; MYBPC, cardiac myosin-binding protein C; NFAT, nuclear factor of activated T cells; NF-κB, nuclear factor-κB; NOS3, endothelial nitric oxide synthase; NPR-A, natriuretic peptide receptor A; NPR-B, natriuretic peptide receptor B; P, phosphate; p300, histone acetyltransferase p300; PDK1, 3-phosphoinositide-dependent protein kinase 1; PI3K, phosphoinositide 3-kinase; PKD, protein kinase D; PLN, cardiac phospholamban; pS6, ribosomal protein S6 kinase; RAF, RAF proto-oncogene serine/threonine-protein kinase; RGS2, regulator of G-protein signalling 2; RGS4, regulator of G-protein signalling 4; ROS, reactive oxygen species; RYR2, ryanodine receptor 2; S6K1, ribosomal protein S6 kinase-β1; S6K2, ribosomal protein S6 kinase-β2; SERCA2A, sarcoplasmic/endoplasmic reticulum Ca2+ ATPase; sGC, soluble guanylyl cyclase; SIRT3, mitochondrial NAD-dependent protein deacetylase sirtuin 3; SR, sarcoplasmic reticulum; SRC, proto-oncogene tyrosine-protein kinase SRC; SRF, serum response factor; STAT, signal transducer and activator of transcription; TGFBR, transforming growth factor-β receptor.
